Pathway figure: Key elements of RANK signaling
Paper: RANKing the importance of measles virus in Paget’s disease. F. Patrick Ross. J Clin Invest. 2000 Mar 1;105(5):555-558. PMC292462, Figure 2

Caption: Key elements of RANK signaling. Receptor ligation is followed by recruitment of adaptor molecules, including TRAF6, which, interacting with c-src, stimulates the PI-3 K/Akt pathway. The TRAF proteins that activate MEK and TAK have not been identified conclusively, but these kinases initiate signaling cascades that activate AP-1 transcription factors (consisting of c-fFos and c-jun) and promote the proteasomal degradation of the NFκB inhibitor IκB. Akt plays a role in phosphorylation of the IKK complex (). AP-1 and NFκB serve as key activators of osteoclast formation and function.
